SI 27
Rattus norvegicus, Comparative Toxicogenomics Database, MeSH C421267

Interactions in context:
- SI 27 inhibits the reaction [Isoproterenol results in decreased expression of IGFBP3] (PMID 12883319)
- SI 27 inhibits the reaction [Isoproterenol results in increased expression of MMP1] (PMID 12883319)
- SI 27 inhibits the reaction [Isoproterenol results in increased expression of MMP3] (PMID 12883319)
